# 4,5:9,10-diseco-3-hydroxy-5,9,17-trioxoandrosta-1(10),2-diene-4-oate hydrolase
EC 3.7.1.17
Class: Hydrolases > Acting on carbon-carbon bonds > In ketonic substances
Systematic name: 4,5:9,10-diseco-3-hydroxy-5,9,17-trioxoandrosta-1(10),2-diene-4-oate hydrolase ( (2Z,4Z)-2-hydroxyhexa-2,4-dienoate-forming)
Also called: tesD (gene name); hsaD (gene name)

Reaction:
* (1E,2Z)-3-hydroxy-5,9,17-trioxo-4,5:9,10-disecoandrosta-1(10),2-dien-4-oate + H2O = 3-[(3aS,4S,7aS)-7a-methyl-1,5-dioxo-octahydro-1H-inden-4-yl]propanoate + (2Z,4Z)-2-hydroxyhexa-2,4-dienoate

Reactions in KEGG:
* 3-Hydroxy-5,9,17-trioxo-4,5:9,10-disecoandrosta-1(10),2-dien-4-oate + H2O <=> 3-[(3aS,4S,7aS)-7a-Methyl-1,5-dioxo-octahydro-1H-inden-4-yl]propanoate + (2Z,4Z)-2-Hydroxyhexa-2,4-dienoate (R09883)

Substrates:
* (1E,2Z)-3-hydroxy-5,9,17-trioxo-4,5:9,10-disecoandrosta-1(10),2-dien-4-oate; H2O

Products:
* 3-[(3aS,4S,7aS)-7a-methyl-1,5-dioxo-octahydro-1H-inden-4-yl]propanoate; (2Z,4Z)-2-hydroxyhexa-2,4-dienoate

Pathways:
* Steroid degradation (map00984)
* Metabolic pathways (map01100)

Comment:
* The enzyme is involved in the bacterial degradation of the steroid ring structure, and is involved in degradation of multiple steroids, such as testosterone [1], cholesterol [2], and sitosterol.

Orthologs:
* 4,5:9,10-diseco-3-hydroxy-5,9,17-trioxoandrosta-1(10),2-diene-4-oate hydrolase (hsaD, K16050)

History:
* EC 3.7.1.17 created 2012

References:
* Horinouchi M et al. Identification of 9,17-dioxo-1,2,3,4,10,19-hexanorandrostan-5-oic acid, 4-hydroxy-2-oxohexanoic acid, and 2-hydroxyhexa-2,4-dienoic acid and related enzymes involved in testosterone degradation in Comamonas testosteroni TA441. Appl Environ Microbiol 71:5275-81 (2005) PMID:16151114
* Van der Geize R et al. A gene cluster encoding cholesterol catabolism in a soil actinomycete provides insight into Mycobacterium tuberculosis survival in macrophages. Proc Natl Acad Sci U S A 104:1947-52 (2007) PMID:17264217
* Lack N et al. Structure of HsaD, a steroid-degrading hydrolase, from Mycobacterium tuberculosis. Acta Crystallogr Sect F Struct Biol Cryst Commun 64:2-7 (2008) PMID:18097091
* Lack NA et al. Characterization of a carbon-carbon hydrolase from Mycobacterium tuberculosis involved in cholesterol metabolism. J Biol Chem 285:434-43 (2010) PMID:19875455
